Protein: SASH1 (SAM and SH3 domain containing 1)
Species: Homo sapiens
Database: PhosphoSitePlus regulatory sites
Protein type: Tumor suppressor
UniProt: O94885

Modified sites with a known effect (2):
- S90 phosphorylation: ELRKRRVsQDLEVEK | function: molecular association, regulation | protein binding: 14-3-3 beta (induced) | note: yeast 14-3-3 used for binding assay | PMID 19648646
- S407 phosphorylation: LSHGRTCsFGGFDLT | domain SLY | process: cytoskeletal reorganization; cell motility, inhibited; signaling pathway regulation | note: Hippo/YAP signaling | PMID 32523092
